Candidate Homo sapiens genes, from OCR of the figure and alias matching: CDK2, CDK6, CDK4, CDK1

Caption: Cell cycle arrest signaling. Left panel: Major signaling pathway associated with G1S arrest. Right panel: Major signaling pathway associated with G2 M arrest
Paper: Cellular senescence in the aging and diseased kidney. F. A. Valentijn, et al. J Cell Commun Signal. 2018 Mar;12(1):69-82. PMC5842195, Fig. 2
Pathway figure: Cell cycle arrest signaling
